MNXR204804: reaction in the MetaNetX namespace

Reaction: adrenic acid [side 1] + Na(+) [side 1] = adrenic acid [side 2] + Na(+) [side 2]
Mass and charge balanced. Transport between compartments.
Compounds:
- adrenic acid (MNXM1560555; vmhM:adrn), C22H35O2, charge -1, SMILES CCCCC/C=C\CC=CC/C=C\C/C=C\CCCCCC(=O)[O-]
- Na(+) (MNXM27; chebi:29101), Na, charge 1, SMILES [Na+]

The same reaction in each source database:
- VMH FATP6t: Sodium [cytosol] + adrenic acid [cytosol] => Sodium [extracellular] + adrenic acid [extracellular]
